Possible Homo sapiens genes, matched automatically to the figure's text: RAB5A, CRTC1, BDNF, NTRK2

Caption: Model summarizing the functional relationship between the early recycling pathway and BDNF/TrkB signaling. (A) In dendrites, BDNF increases the activity and reduces the mobility of Rab11-endosomes, fostering the local recycling of TrkB in dendrites and increasing local BDNF signaling (Lazo et al., ). On the other hand, BDNF transiently increases the activity of Rab5, a process that increases the number and mobility of Rab5 endosomes in dendrites. Since Rab5 early endosomes are upstream of Rab11 recycling endosomes, increased activity of Rab5 may, on the one hand, foster the Rab11-dependent recycling of TrkB in dendrites and, on the other hand, increase the transport of Rab5 endosomes to the soma. (B) In the soma, increased activity of both Rab5 (this paper) and Rab11 (Lazo et al., ) by BDNF may increase the cell body recycling of TrkB, increasing the long-lasting signaling of BDNF required for dendritic growth. Increased activity of the TORC1 complex by BDNF increased the protein levels of Rab5 and Rab11 acting as a positive feedback loop that contributes to BDNF-induced dendritic branching.
Paper: Brain-Derived Neurotrophic Factor (BDNF) Regulates Rab5-Positive Early Endosomes in Hippocampal Neurons to Induce Dendritic Branching. Guillermo Moya-Alvarado, et al. Front Cell Neurosci. 2018;12:493. PMC6304382, Figure 10
Pathway figure: Model summarizing the functional relationship between the early recycling pathway and BDNF/TrkB signaling
